A biochemical reaction

## Equation
3-Methyloxindole + NADP+ <=> 3-Methyleneoxindole + NADPH + H+

## Compounds
- NADPH (C00005, C21H30N7O17P3)
- NADP+ (C00006, C21H29N7O17P3)
- H+ (C00080, H)
- 3-Methyloxindole (C02366, C9H9NO)
- 3-Methyleneoxindole (C02796, C9H7NO)

## Substrate-product pairs
- NADPH / NADP+ (RC00001)
- 3-Methyloxindole / 3-Methyleneoxindole (RC02668)

This reaction is 3-methyloxindole:NADP+ oxidoreductase.
KEGG reaction R03930

## Enzymes
- 3-methyleneoxindole reductase (EC 1.3.1.17)

## Cross-references
- RHEA: 20260
